# RAI1
Organism: Homo sapiens
Identifier: Q7Z5J4
Protein name: Retinoic acid-induced protein 1

Regulation collected from pathway and interaction resources:
1. RARA (Retinoic acid receptor alpha) acts on RAI1 [SPIKE; PMID 17239240]
2. Signalling regulators without a cited paper, each acts on RAI1: MAPK1 [iPTMnet]
3. PRDM14 (PR domain zinc finger protein 14) regulates transcription of RAI1 [PAZAR, ReMap, DoRothEA confidence B; PMID 20953172]
4. Binding partners, no direction known: PIN1 [HPRD, IntAct, SPIKE; PMID 16189514, 25416956, 16713569]; TESC [HPRD, SPIKE; PMID 16189514, 17145710]

Intercellular roles and location: intracellular
SIGNOR pathways: Circadian clock